Relations of Homo sapiens 9,10-phenanthroquinone in Comparative Toxicogenomics Database, through Pathway Commons

9,10-phenanthroquinone is used to produce hydroxyl.